# XylR regulon

Organism: Bacteroides ovatus ATCC 8483
Source: RegPrecise 3
Regulator type: Transcription factor
Regulation mode: repressor
Size: 6 genes in 2 operons
Method: comparative genomics reconstruction; positions are relative to the first gene's start codon

Regulated operons:
- tkt-rpi. Site: CTTATTGTATCACAAACAAGAAG at -128 (score 5.6). Genes: tkt (BACOVA_01706): Transketolase (EC 2.2.1.1); rpi (BACOVA_01705): Ribose 5-phosphate isomerase B (EC 5.3.1.6).
- xylR-xylB-xylA-xylE. Sites: CATATCGTTTAAAATACAATAAG at -279 (score 6.1); GTTTTTGTACTTTATACAATTAC at -195 (score 5.6); CATATTGTAATTCGTAAGATAAC at -149 (score 5.4); CATATTGTAGAATGTATGATATG at -116 (score 5.4). Genes: xylR (BACOVA_02532): Predicted regulator of xylose utilization, NrtR family; xylB (BACOVA_02533): Xylulose kinase (EC 2.7.1.17); xylA (BACOVA_02534): Xylose isomerase (EC 5.3.1.5); xylE (BACOVA_02535): D-xylose proton-symporter XylE.

Biological process: Xylose utilization
Effector: Xylose
Regulator family: NrtR
Regulator locus tag: BACOVA_02532
Regulog: XylR - Bacteroidaceae
